(S)-Norlaudanosoline (cpd01864) in ModelSEED biochemistry

formula C16H18NO4, charge 1, mass 287.0; SMILES Oc1ccc(C[C@@H]2[NH2+]CCc3cc(O)c(O)cc32)cc1O; InChIKey ABXZOXDTHTTZJW-LBPRGKRZSA-O

Synonyms: (S)-tetrahydropapaveroline; (S)-Tetrahydropapaveroline; S-norlaudanosoline

KEGG C02916; MetaCyc S-NORLAUDANOSOLINE

Formed in:
- Dopamine + Protocatechuatealdehyde => H2O + (S)-Norlaudanosoline (rxn02858, EC 4.2.1.78)
Consumed in:
- S-Adenosyl-L-methionine + (S)-Norlaudanosoline <=> S-Adenosyl-homocysteine + H+ + (S)-6-O-Methylnorlaudanosoline (rxn03529, EC 2.1.1.128)
- S-Adenosyl-L-methionine + (S)-Norlaudanosoline <=> S-Adenosyl-homocysteine + 2 H+ + (S)-3'-Hydroxycoclaurine (rxn14304)
- 3 S-Adenosyl-L-methionine + (S)-Norlaudanosoline <=> 3 S-Adenosyl-homocysteine + 3 H+ + (+)-Reticuline (rxn25958)
- S-Adenosyl-L-methionine + (S)-Norlaudanosoline <=> S-Adenosyl-homocysteine + H+ + 6-O-Methylnorlaudanosoline (rxn45306)